RHEA:59820: 2 ATP = adenosine 3'-diphosphate,5'-triphosphate + AMP

Left side:
- 2 x ATP [ATP(4−)]: CHEBI:30616; formula C10H12N5O13P3, charge -4; SMILES Nc1ncnc2c1ncn2[C@@H]1O[C@H](COP(=O)([O-])OP(=O)([O-])OP(=O)([O-])[O-])[C@@H](O)[C@H]1O
Right side:
- adenosine 3'-diphosphate,5'-triphosphate [adenosine 3'-diphosphate,5'-triphosphate(6−)]: CHEBI:145540; formula C10H12N5O19P5, charge -6; SMILES Nc1ncnc2c1ncn2[C@@H]1O[C@H](COP(=O)([O-])OP(=O)([O-])OP(=O)([O-])[O-])[C@@H](OP(=O)([O-])OP(=O)([O-])O)[C@H]1O
- AMP [adenosine 5'-monophosphate(2−)]: CHEBI:456215; formula C10H12N5O7P, charge -2; SMILES Nc1ncnc2c1ncn2[C@@H]1O[C@H](COP(=O)([O-])[O-])[C@@H](O)[C@H]1O
Reaction SMILES (left to right): NC1=NC=NC2=C1N=CN2[C@@H]1O[C@H](COP(=O)([O-])OP(=O)([O-])OP(=O)([O-])[O-])[C@@H](O)[C@H]1O.NC1=NC=NC2=C1N=CN2[C@@H]1O[C@H](COP(=O)([O-])OP(=O)([O-])OP(=O)([O-])[O-])[C@@H](O)[C@H]1O>>NC1=NC=NC2=C1N=CN2[C@@H]1O[C@H](COP(=O)([O-])OP(=O)([O-])OP(=O)([O-])[O-])[C@@H](OP(=O)([O-])OP(=O)([O-])O)[C@H]1O.NC1=NC=NC2=C1N=CN2[C@@H]1O[C@H](COP(=O)([O-])[O-])[C@@H](O)[C@H]1O
Status: approved, chemically balanced.

Enzymes curated in Swiss-Prot (1 proteins, 1 organisms):
- Pseudomonas aeruginosa (strain UCBPP-PA14): tas1, (p)ppApp synthetase toxin Tas1 (A0A0H2ZJS4; experimental; PMID:31695193)

Literature: PMID:31695193
